Organism: Homo sapiens

Regulation collected from pathway and interaction resources:
- Binding partners, no direction known: APP [HINT, InnateDB; PMID 21244100, 21832049]; CCNH [HINT, HPRD; PMID 11113176, 33707221]; ERCC3 [HINT, HPRD, Wang; PMID 7926747, 8152490]; GTF2A1 [BioGRID, HINT, HPRD, Wang; PMID 9618479, 11509574]; GTF2A2 [HINT, Wang; PMID 33795473, 33958484]; GTF2B [HINT, HPRD, Wang; PMID 11113176, 12665589]; GTF2E1 [HINT, HPRD, HuRI, IntAct, Lit-BM-17, SPIKE, Wang; PMID 11113176, 12665589, 16547462, 25492609, 27193682, 27639436, 31110295, 33707221, 33795473, 33902107, 33958484, 33961781, 36201575, 37148879, 38127763, 38604172, 7926747, 9677423, 9836642, 32296183, 17643375]; GTF2F1 [HINT, HPRD; PMID 11113176, 9677423]; GTF2F2 [HINT, HPRD; PMID 11113176, 27193682, 31110295, 33707221, 33795473, 33902107, 33958484, 36201575, 37148879, 38127763, 38604172, 9677423]; MCC [InnateDB, Lit-BM-17; PMID 21988832]; MNAT1 [HINT, HPRD; PMID 33707221, 33795473, 33902107, 36201575, 37148879, 38127763, 11113176]; TAF4 [HINT, Wang; PMID 33795473, 33958484, 36201575, 38127763]; TAF5 [HINT, Wang; PMID 33795473, 33958484]; TBP [HINT, HPRD, SPIKE, Wang; PMID 11113176, 9677423, 16713569]

Intercellular roles and location: intracellular

Target: GTF2E2
Identifier: P29084
Protein name: Transcription initiation factor IIE subunit beta